endoplasmic reticulum protein SC65
KEGG ortholog K22461
Symbol: P3H4

Functional classification
KEGG Orthology (KO) > Brite Hierarchies > Protein families: genetic information processing > Chaperones and folding catalysts
Chaperones and folding catalysts > Other chaperones and cochaperones > Others

Genes in model organisms
Homo sapiens (human): P3H4
Mus musculus (house mouse): P3h4
Rattus norvegicus (rat): P3h4
Danio rerio (zebrafish): p3h4

References
Heard ME et al. Sc65-Null Mice Provide Evidence for a Novel Endoplasmic Reticulum Complex Regulating Collagen Lysyl Hydroxylation. PLoS Genet 12:e1006002 (2016) doi:10.1371/journal.pgen.1006002
